diadenosine pyrophosphate
Homo sapiens, Comparative Toxicogenomics Database, MeSH C012276

Effects on cell and tissue processes:
- 2',5'-dideoxyadenosine inhibits the reaction [diadenosine pyrophosphate results in decreased apoptotic process], in Neutrophils (PMID 25179165)
- 8-bromoadenosine-3',5'-cyclic monophosphorothioate inhibits the reaction [diadenosine pyrophosphate results in decreased apoptotic process], in Neutrophils (PMID 25179165)
- diadenosine pyrophosphate results in decreased apoptotic process, in Neutrophils (PMID 25179165)
- SCH 442416 inhibits the reaction [diadenosine pyrophosphate results in decreased apoptotic process], in Neutrophils (PMID 25179165)
- ZM 241385 inhibits the reaction [diadenosine pyrophosphate results in decreased apoptotic process], in Neutrophils (PMID 25179165)
- diadenosine pyrophosphate results in increased cAMP biosynthetic process, in Neutrophils (PMID 25179165)
- SCH 442416 inhibits the reaction [diadenosine pyrophosphate results in increased cAMP biosynthetic process], in Neutrophils (PMID 25179165)
- ZM 241385 inhibits the reaction [diadenosine pyrophosphate results in increased cAMP biosynthetic process], in Neutrophils (PMID 25179165)
